Automatic matches of the figure's words to Homo sapiens gene names (unchecked): JAK2, CXCR4, GSK3B, MDM2, CDC25A, CDC25C, BAD, MYC, MYB, MTOR

Caption: Proviral-integration site for Moloney-murine leukemia virus (PIM) kinases regulate different cancerous pathways by the phosphorylation of target proteins. Adapted from of []. Janus kinase (JAK), nuclear factor of kappa light chain gene enhancer in B cells (NF-κB), suppressor of cytokine signaling (SOCS), signal transducer and activator of transcription (STAT), BCL2 antagonist of cell death (BAD), cell division cycle 25 (Cdc25), eukaryotic translation initiation factor 4E-binding protein 1 (4E-BP1), mammalian target of rapamycin (mTOR), apoptosis signal-regulating kinase (ASK1), glycogen synthase kinase-3 beta (GSK3β), avian myelocytomatosis viral oncogene homolog (Myc), forkhead box (FOX), proline-rich AKT substrate (Pras40), transforming growth factor-beta-activated kinase 1 (Tak1), murine double minutes 2 (Mdm2).
Paper: PIM Kinases and Their Relevance to the PI3K/AKT/mTOR Pathway in the Regulation of Ovarian Cancer. Aziz Ur Rehman Aziz, et al. Biomolecules. 2018 Mar;8(1):7. PMC5871976, F1
Pathway figure: Moloney-murine leukemia virus (PIM) kinases regulate cancerous pathways
